# 2'-acyl-2-O-sulfo-trehalose (hydroxy)phthioceranyltransferase
KEGG ortholog K23415
Symbol: papA1
EC: 2.3.1.283

Genes in model organisms:
- Mycobacterium tuberculosis H37Rv: papA1
